enabled by RFT1 Hsap PMID:38886340
GO-CAM causal activity model. Organism: Homo sapiens.

Activities:
1. glycolipid floppase activity, enabled by RFT1 [direct assay: PMID 38886340]
   part of: glycolipid translocation [PMID 38886340]

Gene products: RFT1